MNXR193251: aldehyde ferredoxin oxidoreductase

Reaction: formaldehyde (MNXM1364673) + 2 an oxidized ferredoxin [iron-sulfur] cluster (MNXM178) + H2O (WATER) = 2 a reduced ferredoxin [iron-sulfur] cluster (MNXM169) + 3 H(+) (MNXM1) + formate (MNXM39)
Mass and charge balanced.
EC numbers: 1.2.7.5 (aldehyde ferredoxin oxidoreductase)

The same reaction in each source database:
- MetaCyc RXN-21602: formaldehyde + H2O + 2 an oxidized ferredoxin [iron-sulfur] cluster => formate + 3 H+ + 2 a reduced ferredoxin [iron-sulfur] cluster
